Organism: Homo sapiens
Type: enzyme
EC: 3.1.3.16
Location: Nucleus
General function: Involved in phosphoprotein phosphatase activity
Specific function: Processively dephosphorylates 'Ser-2' and 'Ser-5' of the heptad repeats YSPTSPS in the C-terminal domain of the largest RNA polymerase II subunit. This promotes the activity of RNA polymerase II. Plays a role in the exit from mitosis by dephosphorylating crucial mitotic substrates (USP44, CDC20 and WEE1) that are required for M-phase-promoting factor (MPF)/CDK1 inactivation.
Domains: NIF (PF03031), FCP1_C (PF09309)

Reactions
A phosphoprotein + Water = a protein + Phosphate (experimental data)

Associated metabolites
Phosphate; Calcium; Water

Gene Ontology
Biological process: mitosis; viral reproduction; cell division; protein dephosphorylation; exit from mitosis; positive regulation of viral transcription; transcription elongation from RNA polymerase II promoter
Cellular component: centrosome; spindle pole; spindle midzone; midbody; nucleoplasm; cytoplasm; actin cytoskeleton
Component: nucleus; intracellular membrane-bounded organelle; membrane-bounded organelle; organelle; cell part; intracellular
Function: phosphoric ester hydrolase activity; phosphatase activity; hydrolase activity; phosphoprotein phosphatase activity; catalytic activity; hydrolase activity, acting on ester bonds
Molecular function: DNA-directed RNA polymerase activity; CTD phosphatase activity

References
PMID 15489334, PMID 19608861, PMID 18669648, PMID 15302935, PMID 17081983, PMID 16964243, PMID 9765293, PMID 10385623, PMID 12560496, PMID 12591939, PMID 12591941, PMID 14517542

Protein: RNA polymerase II subunit A C-terminal domain phosphatase (gene CTDP1, UniProt Q9Y5B0, HMDBP08901, locus 18q23); also called TFIIF-associating CTD phosphatase